Pathway figure: Epithelial-mesenchymal transition-related circular RNAs in lung carcinoma
Paper: Epithelial-mesenchymal transition-related circular RNAs in lung carcinoma. Meina Jiang, et al. Cancer Biol Med. 2021 May 15;18(2):411-420. PMC8185863, F2
Possible Homo sapiens genes, matched automatically to the figure's text: UHRF1, SMAD3, SMAD2, SMAD4, SMAD7, AGO2, DKK1, CTNNB1, APC, MIR888, SON, CUL2

Caption: Mechanisms of the circRNA-mediated epithelial-mesenchymal transition (EMT) and metastasis in various carcinomas. (A) Twist promotes circCul2 expression by sponging miR-490-5p, and results in the upregulation of vimentin in hepatocellular carcinoma. (B) CircPRMT5 mediates the EMT in urothelial carcinoma of the bladder through the circPRMT5/miR-30c/SNAIL1 axis. (C) CicrRNA_0084043 increases metastasis in melanomas by regulating the miR-153-3p/Snail axis. (D) CircANKS1B facilitates tumor metastasis and invasion in triple-negative breast cancer through the circANKS1B/miR-148a-3p/miR-152-3p/USF1/TGF-β1 axis and a positive feedback loop of USF1/ESRP1/circANKS1B. (E) CircUHRF1 promotes migration, invasion, and the EMT in oral squamous cell carcinoma through a positive feedback loop of circUHRF1/miR-526b-5p/c-Myc/TGF-β1/ESRP1/circUHRF1. (F) CircRNA_100290 induces metastasis and the EMT in colorectal cancer (CRC) through the miR-516b/FZD4/Wnt/β-catenin signaling pathway. (G) CircAKT3 accelerates metastasis and the EMT in clear cell renal carcinoma by the circAKT3/miR-296-3p/E-cadherin axis. (H) CircAPC decreases the canonical Wnt/β-catenin signaling pathway in diffuse large B-cell lymphoma by the miR-888/APC axis in the cytoplasm and circAPC/TET1/APC in the nucleus. (I) CircP4HB promotes the EMT in non-small cell lung cancer (NSCLC) by the circP4HB/miR-133a-5p/vimentin axis. (J) CircSOX4 facilitates the EMT in lung adenocarcinoma (LUAD) by the circSOX4/miR-1270/PLAGL2 axis. (K) CircPTK2 (hsa_circ_0008305) enhances the EMT in NSCLC by the circPTK2/miR-429/miR-200b-3p/TIF1γ/snail axis. (L) CircPTK2 (hsa_circ_005273) stimulates the EMT in CRC via directly combining with vimentin. (M) Hsa_circ_0007059 inhibits the EMT, decreases Wnt/β-catenin, and ERK1/2 signaling pathways in A549 and H 1975 cells by suppressing miR-378. (N) Hsa_circ_0006427 represses the Wnt/β-catenin signaling pathway in LUAD via the miR-6783-3p/DKK1 axis. (O) cESRP1 suppresses the EMT in NSCLC via the cESRP1/miR-93-5p/Smad7/p21 axis.
